Chlorpyrifos
Cydia pomonella, Comparative Toxicogenomics Database, MeSH D004390

Effects on cell and tissue processes:
- [Chlorpyrifos results in increased negative regulation of hydrolase activity] which results in decreased carboxylic ester hydrolase activity, in Body Regions (PMID 27017882)
- Chlorpyrifos results in increased negative regulation of hydrolase activity, in Body Regions (PMID 27017882)
